Pathway: tetrahydrofolate interconversion
Organism: Rhodopseudomonas palustris (strain BisB5)

Class: One-carbon metabolism

Member: Bifunctional protein FolD, gene folD (RPD_0694), UniProt Q13DA7, EC 1.5.1.5, 3.5.4.9
  (6R)-5,10-methylene-5,6,7,8-tetrahydrofolate + NADP(+) = (6R)-5,10-methenyltetrahydrofolate + NADPH [RHEA:22812]
  (6R)-5,10-methenyltetrahydrofolate + H2O = (6R)-10-formyltetrahydrofolate + H(+) [RHEA:23700]
  Evidence for the pathway: by sequence model
